Type: peptide

Targets:
Guanylyl cyclase-E [GUCY2D] (activator, activation; human)
Guanylyl cyclase-F [GUCY2F] (activator, activation; human)

Ligand: guanylyl cyclase-activating protein 2